Pathway figure: Autophagy, apoptosis, and cell cycle arrest mediated by the activity of nuclear p53 protein (p53) in its function as a transcription factor in stress conditions
Paper: p53-Mediated Molecular Control of Autophagy in Tumor Cells. Maria Mrakovcic, et al. Biomolecules. 2018 Jun;8(2):14. PMC6022997, F1
Possible Homo sapiens genes, matched automatically to the figure's text: BAD, BAX, BCL2, TSC2, MTOR, ATG5, ATG13, ULK1, MAP1B, BECN1

Caption: Autophagy, apoptosis, and cell cycle arrest mediated by the activity of nuclear p53 protein (p53) in its function as a transcription factor in stress conditions. p53 primarily induces the canonical pathway of autophagy by transcriptionally upregulating tuberous sclerosis complex 2 (TSC2) (or phosphatase and tensin homolog (PTEN); not shown) and AMP-activated protein kinase (AMPK) (or the AMPK activating sestrins; not shown), thereby suppressing mammalian target of rapamycin (mTOR) and the unc-51-like autophagy activating kinase 1 (ULK1) complex including the autophagy-related protein13 (ATG13) and the focal adhesion kinase interacting protein of 200 kDa (FIP200) further downstream. For ULK1-mediated autophagosome formation or suppression, mTOR interacts further downstream with Beclin-1 (BECN1). Alternatively, damage-regulated autophagy modulator (DRAM), death-associated protein kinase (DAPK), or autophagy-related protein5 (ATG5) upregulation by the p53 family members p63 and p73 are also able to initiate autophagy. DAPK executes autophagy by phosphorylating Beclin-1 or inhibiting LC3-interacting MAP1B protein (MAP1B-LC3). DRAM and p63/p73 can also induce apoptosis. Pro-apoptotic proteins of the Bcl-2 family such as BCL2, BCL-xL, BAX, BAD, MCL, PUMA, and BNIP and the alternate reading frame protein product of the CDKN2A locus (p14ARF) can further induce autophagy via reversal of Beclin-1 inhibition. Fork symbols: inhibition by indicated proteins. Arrow lines: upregulation or activation by indicated proteins. Double arrow: major pathway activity. p53-mediated upregulation of the cyclin-dependent kinase inhibitor 1 (p21) enforces cell cycle arrest.
